Organism: Homo sapiens
Source: UniProt tissue, tissue

Members (2):
- ASGR1, ASGR2

Category: Hepatic parenchymal cells